# Protein translocase subunit SecF (secF, b0409, UniProt P0AG93)

Organism: Escherichia coli K-12 MG1655
General function: protein transport by the Sec complex
Specific function: Part of the Sec protein translocase complex. Interacts with the SecYEG preprotein conducting channel. SecDF uses the proton motive force (PMF) to complete protein translocation after the ATP-dependent function of SecA. The large periplasmic domain is thought to have a base and head domain joined by a hinge; movement of the hinge may be coupled to both proton transport and protein export, with the head domain capturing substrate, and a conformational change preventing backward movement and driving forward movement. Expression of V.alginolyticus SecD and SecF in E.coli confers Na(+)-dependent protein export, strongly suggesting SecDF functions via cation-coupled protein translocation.

## Gene Ontology
Function: integral component of membrane; intracellular; intracellular protein transmembrane transport; P-P-bond-hydrolysis-driven protein transmembrane transporter activity; plasma membrane; protein targeting; protein transport by the Sec complex